MNXR114482: ATP:acarbose 7IV-phosphotransferase

Reaction: acarbose 7(IV)-phosphate (MNXM146521) + H(+) (MNXM1) + ADP (MNXM40333) = ATP (MNXM3) + acarbose (MNXM735434)
Mass and charge balanced.
Compounds:
- acarbose 7(IV)-phosphate (MNXM146521; chebi:84975), C25H43NO21P, charge -1, SMILES C[C@H]1O[C@H](O[C@H]2[C@H](O)[C@@H](O)[C@@H](O[C@H]3[C@H](O)[C@@H](O)C(O)O[C@@H]3CO)O[C@@H]2CO)[C@H](O)[C@@H](O)[C@@H]1[NH2+][C@H]1C=C(COP(=O)([O-])[O-])[C@@H](O)[C@H](O)[C@H]1O
- H(+) (MNXM1; mnx:PROTON), H, charge 1, SMILES [H+]
- ADP (MNXM40333; chebi:456216), C10H12N5O10P2, charge -3, SMILES NC1=NC=NC2=C1N=CN2[C@@H]1O[C@H](COP(=O)([O-])OP(=O)([O-])[O-])[C@@H](O)[C@H]1O
- ATP (MNXM3; chebi:30616), C10H12N5O13P3, charge -4, SMILES NC1=NC=NC2=C1N=CN2[C@@H]1O[C@H](COP(=O)([O-])OP(=O)([O-])OP(=O)([O-])[O-])[C@@H](O)[C@H]1O
- acarbose (MNXM735434; chebi:84363), C25H44NO18, charge 1, SMILES C[C@H]1O[C@H](O[C@H]2[C@H](O)[C@@H](O)[C@@H](O[C@H]3[C@H](O)[C@@H](O)C(O)O[C@@H]3CO)O[C@@H]2CO)[C@H](O)[C@@H](O)[C@@H]1[NH2+][C@H]1C=C(CO)[C@@H](O)[C@H](O)[C@H]1O
EC numbers: 2.7.1.187 (acarbose 7(IV)-phosphotransferase)

The same reaction in each source database:
- KEGG R11184 (ATP:acarbose 7IV-phosphotransferase): ATP + Acarbose <=> ADP + Acarbose 7IV-phosphate
- MetaCyc RXN-16280: ATP + acarbose => ADP + acarbose 7IV-phosphate + H+
- Rhea 45124: acarbose + ATP = acarbose 7(IV)-phosphate + ADP + H(+)
- ModelSEED rxn42383: ATP + Acarbose = ADP + H+ + acarbose 7IV-phosphate
